Transcriptome Profiling Reveals Differential Expression of Circadian Behavior Genes in Peripheral Blood of Monozygotic Twins Discordant for Parkinson’s Disease
Transcriptome Profiling Reveals Differential Expression of Circadian Behavior Genes in Peripheral Blood of Monozygotic Twins Discordant for Parkinson’s Disease. Ekaterina I. Semenova, et al. Cells. 2022 Aug;11(16):2599. PMC9406852, F1

Interaction network of circadian behavior genes. The network was built using Pathway Studio v. 12.4.0.5.

Text mining of the figure suggests these Homo sapiens genes: AHCY, SRD5A1, NR1D1, TP53, PTGDS, MTA1, OPRL1, NAGLU, GPR157
Text mining of the figure suggests these Mus musculus genes: Ahcy, Srd5a1, Nr1d1, Ptgds, Mta1, Oprl1, Naglu, Gpr157
